PRTFDC1 (Homo sapiens): relations recorded in Comparative Toxicogenomics Database
Pathway Commons computed the links between genes from records about chemicals. Many just mean that two genes share a chemical or a treatment in the cited papers.

PRTFDC1 has its state changed by AQP7 [PMID 11972053, 32406909]; AQP9 [PMID 11972053, 19341753, 32406909]; AS3MT [PMID 28537708, 32406909]; CTSL [PMID 23968587, 32406909]; GSTO1 [PMID 16930657, 32406909]; PNP [PMID 12928150, 19248796, 32406909]; SLCO1B1 [PMID 16479312, 32406909].
PRTFDC1 is affected by 4,4'-sulfonyldiphenol [PMID 31601247]; 5-aza-2'-deoxycytidine [PMID 17599052]; Arsenic [PMID 25304211]; CGP 52608 [PMID 28238834]; N(alpha)-methyl-L-tryptophan [PMID 31054353]; N-Nitrosopyrrolidine [PMID 32234424]; acrylamide [PMID 32763439]; all-trans-retinoic acid [PMID 23724009]; aristolochic acid A [PMID 33212167]; arsenite(3-) [PMID 23974009, 32406909]; benzo[a]pyrene [PMID 27901495]; bisphenol A [PMID 31601247, 33376534, 33670352]; doxorubicin [PMID 29803840]; flame retardant [PMID 27219277]; fulvestrant [PMID 31601247]; glycidyl methacrylate [PMID 36641056]; hydralazine [PMID 17183730]; ivermectin [PMID 32959892]; methyl methanesulfonate [PMID 23649840]; methylarsonous acid [PMID 18448484]; methylmercury chloride [PMID 28001369]; methylparaben [PMID 31745603]; nickel atom [PMID 24768652]; sodium arsenite [PMID 18448484]; sunitinib [PMID 31533062].
PRTFDC1 is affected by temozolomide [PMID 31758290]; toluene [PMID 26717081]; valproic acid [PMID 17183730, 24383497, 24935251, 25979313]; zoledronic acid [PMID 24714768].
PRTFDC1 is in a complex with G3BP1; RORA.